Small-molecule inhibitors of Wnt signaling pathway: towards novel anticancer therapeutics
Small-molecule inhibitors of Wnt signaling pathway: towards novel anticancer therapeutics. Shilong Zheng, et al. Future Med Chem. 2015 Dec;7(18):2485-2505. PMC5810846, F6

Figure 6. . Structures of tankyrases inhibitors occupying the adjacent adenosine binding pocket. .
